MNXR121156: 3-hydroxyacyl-CoA dehydrogenase

Reaction: NADH (MNXM10) + 3-oxo-(7Z-hexadecenoyl)-CoA (MNXM1101995) + H(+) (MNXM1) = (3S)-hydroxy-(7Z-hexadecenoyl)-CoA (MNXM729190) + NAD(+) (MNXM8)
Mass and charge balanced.
EC numbers: 1.1.1.35 (3-hydroxyacyl-CoA dehydrogenase)

The same reaction in each source database:
- MetaCyc RXN-17781: (S)-3-hydroxy-(7Z)-hexadecenoyl-CoA + NAD+ => 3-oxo-(7Z)-hexadecenoyl-CoA + NADH + H+
- Rhea 47440: (3S)-hydroxy-(7Z-hexadecenoyl)-CoA + NAD(+) = 3-oxo-(7Z-hexadecenoyl)-CoA + NADH + H(+)
- ModelSEED rxn47011: NADH + H+ + 3-oxo-(7Z)-hexadecenoyl-CoA = NAD + (S)-3-hydroxy-(7Z)-hexadecenoyl-CoA
- VMH HMR_3232: Nicotinamide adenine dinucleotide + (S)-3-Hydroxy-7-Hexadecenoyl Coenzyme A => h + Nicotinamide adenine dinucleotide - reduced + 3-Oxo-7-Hexadecenoyl Coenzyme A
- VMH HMR_3348: Nicotinamide adenine dinucleotide + (S)-3-Hydroxy-7-Hexadecenoyl Coenzyme A => h + Nicotinamide adenine dinucleotide - reduced + 3-Oxo-7-Hexadecenoyl Coenzyme A
